1-deoxy-D-xylulose 5-phosphate biosynthesis in Francisella tularensis subsp. holarctica (strain LVS)

Class: Metabolic intermediate biosynthesis

Sub-pathway: 1-deoxy-D-xylulose 5-phosphate from D-glyceraldehyde 3-phosphate and pyruvate
Step 1 of 1: 1-deoxy-D-xylulose-5-phosphate synthase, gene dxs (FTL_1072), UniProt Q2A3D3, EC 2.2.1.7
  D-glyceraldehyde 3-phosphate + pyruvate + H(+) = 1-deoxy-D-xylulose 5-phosphate + CO2 [RHEA:12605]
  Cofactors: Mg(2+), thiamine diphosphate
  Evidence for the pathway: by sequence model
